MNXR120166: reaction in the MetaNetX namespace

Reaction: 2-(2,4-dihydroxy-6-oxidobenzoyl)-5-hydroxy-3-methylbenzenolate + H(+) = norlichexanthone + H2O
Mass and charge balanced.

The same reaction in each source database:
- MetaCyc RXN-16533: 2-(2,4-dihydroxy-6-methylbenzoyl)benzene-1,3,5-triol => norlichexanthone + H2O
- Rhea 73919: 2-(2,4-dihydroxy-6-oxidobenzoyl)-5-hydroxy-3-methylbenzenolate + H(+) = norlichexanthone + H2O
- ModelSEED rxn41659: H+ + 2-(2,4-dihydroxy-6-methylbenzoyl)benzene-1,3,5-triol = H2O + Norlichexanthone
